Organism: Escherichia coli O45:K1 (strain S88 / ExPEC)

Sub-pathway: N-acetyl-alpha-D-glucosamine 1-phosphate from alpha-D-glucosamine 6-phosphate (route II)
Step 2 of 2: Bifunctional protein GlmU, gene glmU (ECS88_4152), UniProt B7MGF0, EC 2.7.7.23, 2.3.1.157
  alpha-D-glucosamine 1-phosphate + acetyl-CoA = N-acetyl-alpha-D-glucosamine 1-phosphate + CoA + H(+) [RHEA:13725]
  N-acetyl-alpha-D-glucosamine 1-phosphate + UTP + H(+) = UDP-N-acetyl-alpha-D-glucosamine + diphosphate [RHEA:13509]
  Cofactors: Mg(2+)
  Location: Cytoplasm
  Function: Catalyzes the last two sequential reactions in the de novo biosynthetic pathway for UDP-N-acetylglucosamine (UDP-GlcNAc). The C-terminal domain catalyzes the transfer of acetyl group from acetyl coenzyme A to glucosamine-1-phosphate (GlcN-1-P) to produce N-acetylglucosamine-1-phosphate (GlcNAc-1-P), which is converted into UDP-GlcNAc by the transfer of uridine 5-monophosphate (from uridine 5-triphosphate), a reaction catalyzed by the N-terminal domain.
  Evidence for the pathway: by sequence model

Sub-pathway: UDP-N-acetyl-alpha-D-glucosamine from N-acetyl-alpha-D-glucosamine 1-phosphate
Step 1 of 1: Bifunctional protein GlmU, gene glmU (ECS88_4152), UniProt B7MGF0, EC 2.7.7.23, 2.3.1.157
  alpha-D-glucosamine 1-phosphate + acetyl-CoA = N-acetyl-alpha-D-glucosamine 1-phosphate + CoA + H(+) [RHEA:13725]
  N-acetyl-alpha-D-glucosamine 1-phosphate + UTP + H(+) = UDP-N-acetyl-alpha-D-glucosamine + diphosphate [RHEA:13509]
  Cofactors: Mg(2+)
  Location: Cytoplasm
  Function: Catalyzes the last two sequential reactions in the de novo biosynthetic pathway for UDP-N-acetylglucosamine (UDP-GlcNAc). The C-terminal domain catalyzes the transfer of acetyl group from acetyl coenzyme A to glucosamine-1-phosphate (GlcN-1-P) to produce N-acetylglucosamine-1-phosphate (GlcNAc-1-P), which is converted into UDP-GlcNAc by the transfer of uridine 5-monophosphate (from uridine 5-triphosphate), a reaction catalyzed by the N-terminal domain.
  Evidence for the pathway: by sequence model

Pathway: UDP-N-acetyl-alpha-D-glucosamine biosynthesis (nucleotide-sugar biosynthesis) in Escherichia coli O45:K1 (strain S88 / ExPEC).
